MNXR116454: reaction in the MetaNetX namespace

Reaction: a holo-[aryl-carrier protein] + 3,4-dihydroxybenzoyl-5'-AMP = H(+) + O-[S-(3,4-dihydroxybenzoyl)pantetheine-4'-phosphoryl]serine residue + AMP
Mass and charge balanced.
Compounds:
- a holo-[aryl-carrier protein] (MNXM1089763; metacycM:Holo-Aryl-Carrier-Proteins), C14H25N3O8PS*2, charge -1, SMILES [*]N[C@@H](COP(=O)([O-])OCC(C)(C)[C@@H](O)C(=O)NCCC(=O)NCCS)C([*])=O
- 3,4-dihydroxybenzoyl-5'-AMP (MNXM9955; chebi:144942), C17H17N5O10P, charge -1, SMILES NC1=NC=NC2=C1N=CN2[C@@H]1O[C@H](COP(=O)([O-])OC(=O)C2=CC=C(O)C(O)=C2)[C@@H](O)[C@H]1O
- H(+) (MNXM1; mnx:PROTON), H, charge 1, SMILES [H+]
- O-[S-(3,4-dihydroxybenzoyl)pantetheine-4'-phosphoryl]serine residue (MNXM6851; chebi:144963), C21H29N3O11PS*2, charge -1, SMILES [*]N[C@@H](COP(=O)([O-])OCC(C)(C)[C@@H](O)C(=O)NCCC(=O)NCCSC(=O)C1=CC=C(O)C(O)=C1)C([*])=O
- AMP (MNXM728294; chebi:456215), C10H12N5O7P, charge -2, SMILES NC1=NC=NC2=C1N=CN2[C@@H]1O[C@H](COP(=O)([O-])[O-])[C@@H](O)[C@H]1O

The same reaction in each source database:
- MetaCyc RXN-10676: (3,4-dihydroxybenzoate)adenylate + a holo-[aryl-carrier protein] => a 3,4-dihydroxybenzoyl-[aryl-carrier protein] + AMP + H+
